Ortholog: retinoic acid receptor beta
KEGG ortholog K08528
Symbol: RARB, NR1B2

## Pathways
Pathways in cancer (map05200)
Small cell lung cancer (map05222)
Non-small cell lung cancer (map05223)
Gastric cancer (map05226)

## Diseases
Non-small cell lung cancer (H00014)
Gastric cancer (H00018)
Microphthalmia, syndromic (H02170)

## Functional classification
KEGG Orthology (KO) > Brite Hierarchies > Protein families: genetic information processing > Transcription factors
KEGG Orthology (KO) > Brite Hierarchies > Protein families: signaling and cellular processes > Nuclear receptors
Transcription factors > Eukaryotic type > Zinc finger > Cys4 thyroid hormone receptor-like
Nuclear receptors > 1. Thyroid hormone like > 1B. Retinoic acid receptor (RAR)

## Genes in model organisms
Homo sapiens (human): RARB
Mus musculus (house mouse): Rarb
Rattus norvegicus (rat): Rarb

## Cross-references
GO: 0003708

## References
Benbrook D et al. A new retinoic acid receptor identified from a hepatocellular carcinoma. Nature 333:669-72 (1988) PMID:2836738
